A mathematical model (Homo sapiens)

Compartments: SPIKE_cell

Species
- Active_PAXIP1: GeneID 22976
- Active_FAM175A: GeneID 84142
- Active_PML: GeneID 5371
- Active_CDC45: GeneID 8318
- Active_RIF1: GeneID 55183
- Active_HERC2: GeneID 8924
- Active_EME1: GeneID 146956
- Active_TRIM28: GeneID 10155
- Active_MDC1: GeneID 9656
- Active_WRN: GeneID 7486
- Active_BRCA2: GeneID 675
- Active_BRCA1: GeneID 672
- Active_MLH1: GeneID 4292
- Active_MDM2: GeneID 4193
- Active_ABL1: GeneID 25
- Active_HSF1: GeneID 3297
- Active_PNKP: GeneID 11284
- Active_ATR: GeneID 545
- Active_ATM: GeneID 472
- Active_RBBP8: GeneID 5932
- Active_EXO1: GeneID 9156
- Active_XRCC3: GeneID 7517
- Active_RAD54L: GeneID 8438
- Active_SMC1A: GeneID 8243
- Active_FANCI: GeneID 55215
- Active_KAT5: GeneID 10524
- Active_XRCC4: GeneID 7518
- Active_XRCC1: GeneID 7515
- Active_XRCC2: GeneID 7516
- Active_ATRIP: GeneID 84126
- Active_DNMT1: GeneID 1786
- Active_UBE2N: GeneID 7334
- Active_RNF8: GeneID 9025
- Active_RECQL: GeneID 5965
- Active_XRCC5: GeneID 7520
- Active_RAD50: GeneID 10111
- Active_FANCD2: GeneID 2177
- Active_RNF40: GeneID 9810
- Active_POLB: GeneID 5423
- Active_SUV420H1: GeneID 51111
- Active_CHEK1: GeneID 1111
- Active_HDAC4: GeneID 9759
- Active_FOXM1: GeneID 2305
- Active_H2AFX: GeneID 3014
- Active_CDC25C: GeneID 995
- Active_UBE2E1: GeneID 7324
- Active_UBE2D3: GeneID 7323
- Active_OBFC2B: GeneID 79035
- Active_BAZ1B: GeneID 9031
- Active_DCLRE1C: GeneID 64421
- Active_RNF168: GeneID 165918
- Active_BRCC3: GeneID 79184
- Active_E2F1: GeneID 1869
- Active_RAD52: GeneID 5893
- Active_DNA2: GeneID 1763
- Active_NHEJ1: GeneID 79840
- Active_BLM: GeneID 641
- Active_MCPH1: GeneID 79648
- Active_RPA1: GeneID 6117
- Active_RAD51: GeneID 5888
- Active_ACTL6A: GeneID 86
- Active_RNF20: GeneID 56254
- Active_USP1: GeneID 7398
- Active_MRE11A: GeneID 4361
- Active_BARD1: GeneID 580
- Active_RAD17: GeneID 5884
- Active_RECQL5: GeneID 9400
- Active_SUV420H2: GeneID 84787
- Active_UIMC1: GeneID 51720
- Active_SHFM1: GeneID 7979
- Active_RECQL4: GeneID 9401
- Active_UPF1: GeneID 5976
- Active_PRKDC: GeneID 5591
- Active_CHEK2: GeneID 11200
- Active_TOPBP1: GeneID 11073
- Active_NBN: GeneID 4683
- Active_CDKN2A: GeneID 1029
- Active_AURKA: GeneID 6790
- Active_PALB2: GeneID 79728
- Active_RNF2: GeneID 6045
- Active_SMC3: GeneID 9126
- Active_PCNA: GeneID 5111
- Active_PRMT1: GeneID 3276
- Active_TERF2: GeneID 7014
- Active_POLL: GeneID 27343
- Active_PADI4: GeneID 23569
- Active_TOP3A: GeneID 7156
- Active_POLM: GeneID 27434
- Active_LIG3: GeneID 3980
- Active_TP53: GeneID 7157
- Active_LIG4: GeneID 3981
- Active_TP53BP1: GeneID 7158
- Active_CDK5: GeneID 1020
- Active_FEN1: GeneID 2237
- Active_RMI1: GeneID 80010
- Active_APTX: GeneID 54840
- Active_XRCC6: GeneID 2547
- Active_BRIP1: GeneID 83990
- Active_PARP1: GeneID 142
- Active_HIST1H1A: GeneID 3024
- Active_HIST1H1B: GeneID 3009
- Active_HIST1H1C: GeneID 3006
- Active_HIST1H1D: GeneID 3007
- Active_HIST1H1E: GeneID 3008
- Active_HIST1H1T: GeneID 3010
- Active_HIST4H4: GeneID 121504
- Active_HIST1H4F: GeneID 8361
- Active_HIST1H4A: GeneID 8359
- Active_HIST1H4B: GeneID 8366
- Active_HIST1H4C: GeneID 8364
- Active_HIST1H4D: GeneID 8360
- Active_HIST1H4E: GeneID 8367
- Active_HIST1H4H: GeneID 8365
- Active_HIST1H4I: GeneID 8294
- Active_HIST1H4J: GeneID 8363
- Active_HIST1H4K: GeneID 8362
- Active_HIST1H4L: GeneID 8368
- Active_HIST2H4A: GeneID 8370
- Active_HIST2H4B: GeneID 554313
- Active_HIST3H2BB: GeneID 128312
- Active_HIST1H2BM: GeneID 8342
- Active_HIST1H2BA: GeneID 255626
- Active_HIST1H2BC: GeneID 8347
- Active_HIST1H2BD: GeneID 3017
- Active_HIST1H2BE: GeneID 8344
- Active_HIST1H2BF: GeneID 8343
- Active_HIST1H2BG: GeneID 8339
- Active_HIST1H2BH: GeneID 8345
- Active_HIST1H2BI: GeneID 8346
- Active_HIST1H2BJ: GeneID 8970
- Active_HIST1H2BK: GeneID 85236
- Active_HIST1H2BL: GeneID 8340
- Active_HIST1H2BN: GeneID 8341
- Active_HIST2H2BE: GeneID 8349
- Active_HIST2H2BF: GeneID 440689
- Active_HIST2H3C: GeneID 126961
- Active_HIST1H3A: GeneID 8350
- Active_HIST1H3B: GeneID 8358
- Active_HIST1H3C: GeneID 8352
- Active_HIST1H2AD: GeneID 3013
- Active_HIST1H3E: GeneID 8353
- Active_HIST1H3F: GeneID 8968
- Active_HIST1H3G: GeneID 8355
- Active_HIST1H3H: GeneID 8357
- Active_HIST1H3I: GeneID 8354
- Active_HIST1H3J: GeneID 8356
- Active_H3F3A: GeneID 3020
- Active_H3F3B: GeneID 3021
- Active_HIST2H3A: GeneID 333932
- Active_HIST2H3D: GeneID 653604
- Active_H2AFY: GeneID 9555
- Active_HIST1H2AA: GeneID 221613
- Active_H2AFZ: GeneID 3015
- Active_H2AFB1: GeneID 474382
- Active_H2AFB2: GeneID 474381
- Active_H2AFY2: GeneID 55506
- Active_H2AFB3: GeneID 83740
- Active_H2AFJ: GeneID 55766
- Active_H2AFV: GeneID 94239
- Single Stranded DNA: symbol ssDNA; fixed
- Double Strand Break: symbol DSB; fixed
- Ionising Radiation: symbol IR; fixed
- chromatin relaxation: symbol chromatin_relaxation; fixed
- chromatin condensation: symbol chromatin_condensation; fixed
- Non Homologous End Joining: symbol NHEJ; fixed
- Damage processing: symbol Damage_processing; fixed
- Homologous Recombination: symbol HR; fixed
- Cell cycle phases M,G1, S and G2: symbol Cell_cycle_phases_MG1_S_and_G2; fixed
- Beckup NHEJ: symbol B_NHEJ; fixed
- DNA-PK dependent NHEJ: symbol D_NHEJ; fixed
- S phase: symbol S_phase; fixed
- Active_ATR-ATRIP [nucleoplasm]: symbol Active_ATR_ATRIP; GeneID 545; GeneID 84126
- Active_Bloom syndrome protein complex: symbol Active_BLM_complex; GeneID 7156; GeneID 641; GeneID 80010
- Active_INTS3-MISE hSSB1 (IMS1) complex.: symbol Active_IMS1_complex; GeneID 79035
- Active_WSTFISWI ATP-dependent chromatin-remodelling complex: symbol Active_WICH; GeneID 9031
- Active_FANCD2-BRCA2: symbol Active_FANCD2_BRCA2; GeneID 2177; GeneID 675
- Active_Ku heterodimer (Ku-70-ku-80) XRCC6-XRCC5: symbol Active_Ku_heterodimer__Ku_70_ku_80_; GeneID 7520; GeneID 2547
- Active_HP1-BETA (CBX1)-H3K9me: symbol Active_HP1_BETA_H3K9me
- Active_Condensin II: symbol Active_Condensin_II
- Active_SWI/SNF: symbol Active_SWI_SNF
- Active_APTX-XRCC1-LIG3: symbol Active_APTX_XRCC1_LIG3; GeneID 54840; GeneID 3980; GeneID 7515
- Active_APTX-XRCC4-LIG4: symbol Active_APTX_XRCC4_LIG4; GeneID 3981
- Active_911: symbol Active_911_complex
- Active_Gamma H2AX - MDC1: symbol Active_Gamma_H2AX___MDC1; GeneID 3014; GeneID 9656
- Active_NHEJ secondary complex: symbol Active_NHEJ_secondary_complex; GeneID 79840; GeneID 3981; GeneID 7518
- Active_CycA-Cdk2: symbol Active_CycA_Cdk2
- Active_CyclinB-Cdc2 (CDK1)- M-phase-promoting factor (MPF): symbol Active_CycB_Cdc2
- Active_DNA-PK: symbol Active_DNA_PK; GeneID 5591; GeneID 2547
- Active_single stranded DNA: symbol Active_ssDNA_RPA; GeneID CEN:E-000001
- Active_BRCA-1-associated genome surveillance complex: symbol Active_BASC; GeneID 672; GeneID 4292; GeneID 472; GeneID 641; GeneID 10111; GeneID 4683; GeneID 4361
- Active_MRE11-RAD50-NBS1: symbol Active_MRN; GeneID 10111; GeneID 4683; GeneID 4361
- Active_FACT complex [nucleoplasm]: symbol Active_FACT_complex
- Active_RNF20-RNF40: symbol Active_RNF20_RNF40; GeneID 56254; GeneID 9810; GeneID 7324
- Active_WRN-LIG3: symbol Active_WRN_LIG3; GeneID 3980
- Active_UIMCI-BRCA1-BARD1-BRCC3: symbol Active_UIMCI_BRCA1_BARD1; GeneID 79184; GeneID 51720; GeneID 580; GeneID 672; GeneID 84142
- Active_Caseine Kinase 2: symbol Active_CK2
- Active_NuA4/Tip60 HAT complex: symbol Active_NuA4; GeneID 10524; GeneID 86
- Active_DNA Polymerase delta tetramer [nucleoplasm]: symbol Active_DNA_Polymerase_delta_tetramer
- Active_Cohesin (mytotic): symbol Active_Cohesin; GeneID 8243; GeneID 9126
- Active_HTATIP(KAT5)-UBE2N(UBC13): symbol Active_HTATIP_UBE2N; GeneID 10524; GeneID 7334
- Active_E3 ligase ube2n-rnf8: symbol Active_Ubc13_Rnf8; GeneID 9025; GeneID 7334
- Active_ARF-MDM2: symbol Active_ARF_MDM2; GeneID 4193; GeneID 1029
- Active_HR Recombinase complex: symbol Active_Recombinase; GeneID 10111; GeneID 5888; GeneID 5893; GeneID 8438; GeneID 7516; GeneID 7517
- Active_Replication Factor C: symbol Active_RFC
- Active_FANC(A-B-C-E-F-G-L-M): symbol Active_FANC_A_B_C_E_F_G_L_M_
- Histone H1 family: symbol H1; GeneID 3024; GeneID 3009; GeneID 3006; GeneID 3007; GeneID 3008; GeneID 3010
- H4 histones: symbol H4; GeneID 121504; GeneID 8361; GeneID 8359; GeneID 8366; GeneID 8364; GeneID 8360; GeneID 8367; GeneID 8365
- histone H2B family: symbol H2B; GeneID 128312; GeneID 8342; GeneID 255626; GeneID 8347; GeneID 3017; GeneID 8344; GeneID 8343; GeneID 8339
- histone H3: symbol H3; GeneID 126961; GeneID 8350; GeneID 8358; GeneID 8352; GeneID 3013; GeneID 8353; GeneID 8968; GeneID 8355
- H2A histone family: symbol H2A; GeneID 9555; GeneID 3014; GeneID 221613; GeneID 3015; GeneID 474382; GeneID 474381; GeneID 55506; GeneID 83740
- RecQ-like helicases: symbol RecQ_like_helicases; GeneID 7486; GeneID 641; GeneID 9401; GeneID 5965; GeneID 9400
- NonActive_RIF1: GeneID 55183
- NonActive_TERF2: GeneID 7014
- NonActive_Replication Factor C: symbol NonActive_RFC
- NonActive_MDC1: GeneID 9656
- NonActive_PCNA: GeneID 5111
- NonActive_MDM2: GeneID 4193
- NonActive_DNA-PK: symbol NonActive_DNA_PK; GeneID 5591; GeneID 2547
- NonActive_TP53: GeneID 7157
- NonActive_ATM: GeneID 472
- NonActive_XRCC4: GeneID 7518
- NonActive_XRCC1: GeneID 7515
- NonActive_TOPBP1: GeneID 11073
- NonActive_ATR: GeneID 545
- NonActive_MRE11A: GeneID 4361
- NonActive_PARP1: GeneID 142
- NonActive_HP1-BETA (CBX1)-H3K9me: symbol NonActive_HP1_BETA_H3K9me
- NonActive_FANCD2: GeneID 2177
- NonActive_DCLRE1C: GeneID 64421
- NonActive_ABL1: GeneID 25
- NonActive_H2AFX: GeneID 3014
- NonActive_RAD17: GeneID 5884
- NonActive_DNMT1: GeneID 1786
- NonActive_BRCA2: GeneID 675
- NonActive_BRCA1: GeneID 672
- NonActive_RAD51: GeneID 5888
- NonActive_E2F1: GeneID 1869
- NonActive_FANCI: GeneID 55215
- NonActive_PRKDC: GeneID 5591
- NonActive_TP53BP1: GeneID 7158
- NonActive_SMC1A: GeneID 8243
- NonActive_POLB: GeneID 5423
- NonActive_RNF8: GeneID 9025
- NonActive_FEN1: GeneID 2237
- NonActive_NBN: GeneID 4683
- NonActive_NHEJ secondary complex: symbol NonActive_NHEJ_secondary_complex; GeneID 79840; GeneID 3981; GeneID 7518
- NonActive_RAD52: GeneID 5893
- NonActive_TRIM28: GeneID 10155
- NonActive_PNKP: GeneID 11284
- NonActive_RNF20: GeneID 56254
- NonActive_RNF40: GeneID 9810
- NonActive_HDAC4: GeneID 9759
- NonActive_MCPH1: GeneID 79648
- NonActive_911: symbol NonActive_911_complex
- NonActive_KAT5: GeneID 10524
- NonActive_UIMC1: GeneID 51720
- NonActive_CDC25C: GeneID 995
- NonActive_DNA Polymerase delta tetramer [nucleoplasm]: symbol NonActive_DNA_Polymerase_delta_tetramer
- NonActive_EXO1: GeneID 9156
- NonActive_MRE11-RAD50-NBS1: symbol NonActive_MRN; GeneID 10111; GeneID 4683; GeneID 4361
- NonActive_RECQL5: GeneID 9400
- NonActive_RBBP8: GeneID 5932
- NonActive_BRIP1: GeneID 83990
- NonActive_NuA4/Tip60 HAT complex: symbol NonActive_NuA4; GeneID 10524; GeneID 86
- NonActive_ATR-ATRIP [nucleoplasm]: symbol NonActive_ATR_ATRIP; GeneID 545; GeneID 84126
- NonActive_BLM: GeneID 641
- NonActive_Ku heterodimer (Ku-70-ku-80) XRCC6-XRCC5: symbol NonActive_Ku_heterodimer__Ku_70_ku_80_; GeneID 7520; GeneID 2547
- NonActive_UPF1: GeneID 5976
- NonActive_SMC3: GeneID 9126
- NonActive_OBFC2B: GeneID 79035
- NonActive_CHEK1: GeneID 1111
- NonActive_HERC2: GeneID 8924
- NonActive_CDC45: GeneID 8318
- NonActive_CHEK2: GeneID 11200
- NonActive_WRN: GeneID 7486
- NonActive_HIST2H3C: GeneID 126961
- NonActive_HIST1H3A: GeneID 8350
- NonActive_HIST1H3B: GeneID 8358
- NonActive_HIST1H3C: GeneID 8352
- NonActive_HIST1H2AD: GeneID 3013
- NonActive_HIST1H3E: GeneID 8353
- NonActive_HIST1H3F: GeneID 8968
- NonActive_HIST1H3G: GeneID 8355
- NonActive_HIST1H3H: GeneID 8357
- NonActive_HIST1H3I: GeneID 8354
- NonActive_HIST1H3J: GeneID 8356
- NonActive_H3F3A: GeneID 3020
- NonActive_H3F3B: GeneID 3021
- NonActive_HIST2H3A: GeneID 333932
- NonActive_HIST2H3D: GeneID 653604
- NonActive_H2AFY: GeneID 9555
- NonActive_HIST1H2AA: GeneID 221613
- NonActive_H2AFZ: GeneID 3015
- NonActive_H2AFB1: GeneID 474382
- NonActive_H2AFB2: GeneID 474381
- NonActive_H2AFY2: GeneID 55506
- NonActive_H2AFB3: GeneID 83740
- NonActive_H2AFJ: GeneID 55766
- NonActive_H2AFV: GeneID 94239
- NonActive_HIST4H4: GeneID 121504
- NonActive_HIST1H4F: GeneID 8361
- NonActive_HIST1H4A: GeneID 8359
- NonActive_HIST1H4B: GeneID 8366
- NonActive_HIST1H4C: GeneID 8364
- NonActive_HIST1H4D: GeneID 8360
- NonActive_HIST1H4E: GeneID 8367
- NonActive_HIST1H4H: GeneID 8365
- NonActive_HIST1H4I: GeneID 8294
- NonActive_HIST1H4J: GeneID 8363
- NonActive_HIST1H4K: GeneID 8362
- NonActive_HIST1H4L: GeneID 8368
- NonActive_HIST2H4A: GeneID 8370
- NonActive_HIST2H4B: GeneID 554313
- NonActive_HIST3H2BB: GeneID 128312
- NonActive_HIST1H2BM: GeneID 8342
- NonActive_HIST1H2BA: GeneID 255626
- NonActive_HIST1H2BC: GeneID 8347
- NonActive_HIST1H2BD: GeneID 3017
- NonActive_HIST1H2BE: GeneID 8344
- NonActive_HIST1H2BF: GeneID 8343
- NonActive_HIST1H2BG: GeneID 8339
- NonActive_HIST1H2BH: GeneID 8345
- NonActive_HIST1H2BI: GeneID 8346
- NonActive_HIST1H2BJ: GeneID 8970
- NonActive_HIST1H2BK: GeneID 85236
- NonActive_HIST1H2BL: GeneID 8340
- NonActive_HIST1H2BN: GeneID 8341
- NonActive_HIST2H2BE: GeneID 8349
- NonActive_HIST2H2BF: GeneID 440689
- mRNA_BRCA1: GeneID 672
- mRNA_H2AFX: GeneID 3014
- mRNA_CHEK1: GeneID 1111
- mRNA_RAD51: GeneID 5888
- mRNA_BRCA2: GeneID 675
- mRNA_CDC25C: GeneID 995
- mRNA_PCNA: GeneID 5111
- mRNA_PADI4: GeneID 23569

Reactions
1. ATR-ATRIP [nucleoplasm]_containment: Active_ATR + Active_ATRIP <=> Active_ATR-ATRIP [nucleoplasm]
2. Bloom syndrome protein complex_containment: Active_TOP3A + Active_BLM + Active_RMI1 <=> Active_Bloom syndrome protein complex
3. INTS3-MISE hSSB1 (IMS1) complex._containment: Active_OBFC2B <=> Active_INTS3-MISE hSSB1 (IMS1) complex.
4. WSTFISWI ATP-dependent chromatin-remodelling complex_containment: Active_BAZ1B <=> Active_WSTFISWI ATP-dependent chromatin-remodelling complex
5. FANCD2-BRCA2_containment: Active_FANCD2 + Active_BRCA2 <=> Active_FANCD2-BRCA2
6. Ku heterodimer (Ku-70-ku-80) XRCC6-XRCC5_containment: Active_XRCC5 + Active_XRCC6 <=> Active_Ku heterodimer (Ku-70-ku-80) XRCC6-XRCC5
7. HP1-BETA (CBX1)-H3K9me_containment: (nothing) => Active_HP1-BETA (CBX1)-H3K9me
8. Condensin II_containment: (nothing) => Active_Condensin II
9. SWI/SNF_containment: (nothing) => Active_SWI/SNF
10. APTX-XRCC1-LIG3_containment: Active_APTX + Active_LIG3 + Active_XRCC1 <=> Active_APTX-XRCC1-LIG3
11. APTX-XRCC4-LIG4_containment: Active_LIG4 <=> Active_APTX-XRCC4-LIG4
12. 911_containment: (nothing) => Active_911
13. Gamma H2AX - MDC1_containment: Active_H2AFX + Active_MDC1 <=> Active_Gamma H2AX - MDC1
14. NHEJ secondary complex_containment: Active_NHEJ1 + Active_LIG4 + Active_XRCC4 <=> Active_NHEJ secondary complex
15. CycA-Cdk2_containment: (nothing) => Active_CycA-Cdk2
16. CyclinB-Cdc2 (CDK1)- M-phase-promoting factor (MPF)_containment: (nothing) => Active_CyclinB-Cdc2 (CDK1)- M-phase-promoting factor (MPF)
17. DNA-PK_containment: Active_PRKDC + Active_XRCC6 <=> Active_DNA-PK
18. single stranded DNA_containment: (nothing) => Active_single stranded DNA
19. BRCA-1-associated genome surveillance complex_containment: Active_BRCA1 + Active_MLH1 + Active_ATM + Active_BLM + Active_RAD50 + Active_NBN + Active_MRE11A <=> Active_BRCA-1-associated genome surveillance complex
20. MRE11-RAD50-NBS1_containment: Active_RAD50 + Active_NBN + Active_MRE11A <=> Active_MRE11-RAD50-NBS1
21. FACT complex [nucleoplasm]_containment: (nothing) => Active_FACT complex [nucleoplasm]
22. RNF20-RNF40_containment: Active_RNF20 + Active_RNF40 + Active_UBE2E1 <=> Active_RNF20-RNF40
23. WRN-LIG3_containment: Active_LIG3 <=> Active_WRN-LIG3
24. UIMCI-BRCA1-BARD1-BRCC3_containment: Active_BRCC3 + Active_UIMC1 + Active_BARD1 + Active_BRCA1 + Active_FAM175A <=> Active_UIMCI-BRCA1-BARD1-BRCC3
25. Caseine Kinase 2_containment: (nothing) => Active_Caseine Kinase 2
26. NuA4/Tip60 HAT complex_containment: Active_KAT5 + Active_ACTL6A <=> Active_NuA4/Tip60 HAT complex
27. DNA Polymerase delta tetramer [nucleoplasm]_containment: (nothing) => Active_DNA Polymerase delta tetramer [nucleoplasm]
28. Cohesin (mytotic)_containment: Active_SMC1A + Active_SMC3 <=> Active_Cohesin (mytotic)
29. HTATIP(KAT5)-UBE2N(UBC13)_containment: Active_KAT5 + Active_UBE2N <=> Active_HTATIP(KAT5)-UBE2N(UBC13)
30. E3 ligase ube2n-rnf8_containment: Active_RNF8 + Active_UBE2N <=> Active_E3 ligase ube2n-rnf8
31. ARF-MDM2_containment: Active_MDM2 + Active_CDKN2A <=> Active_ARF-MDM2
32. HR Recombinase complex_containment: Active_RAD50 + Active_RAD51 + Active_RAD52 + Active_RAD54L + Active_XRCC2 + Active_XRCC3 <=> Active_HR Recombinase complex
33. Replication Factor C_containment: (nothing) => Active_Replication Factor C
34. FANC(A-B-C-E-F-G-L-M)_containment: (nothing) => Active_FANC(A-B-C-E-F-G-L-M)
35. Regulation_of_ATM_on_RIF1_using_Phosphorylation (phosphorylation): NonActive_RIF1 => Active_RIF1
   catalyst: Active_ATM
36. Regulation_of_ATM_on_TERF2_using_Phosphorylation (phosphorylation): NonActive_TERF2 => Active_TERF2
   catalyst: Active_ATM
37. Regulation_of_CycB-Cdc2_on_RFC_using_Phosphorylation (phosphorylation): NonActive_Replication Factor C => Active_Replication Factor C
   inhibitor: Active_CyclinB-Cdc2 (CDK1)- M-phase-promoting factor (MPF)
38. Regulation_of_ATM_on_MDC1_using_Phosphorylation (phosphorylation): NonActive_MDC1 => Active_MDC1
   catalyst: Active_ATM
39. Regulation_of_RFC_on_PCNA_using_Physical Interaction (conformational transition): NonActive_PCNA => Active_PCNA
   catalyst: Active_Replication Factor C
40. Regulation_of_ATM_on_MDM2_using_Phosphorylation (phosphorylation): NonActive_MDM2 => Active_MDM2
   inhibitor: Active_ATM
41. Regulation_of_HSF1_on_DNA-PK_using_Physical Interaction (conformational transition): NonActive_DNA-PK => Active_DNA-PK
   catalyst: Active_HSF1
42. Regulation_of_ARF-MDM2_on_TP53_using_Indirect: NonActive_TP53 => Active_TP53
   catalyst: Active_ARF-MDM2
43. Regulation_of_BLM_on_TP53_using_Physical Interaction (conformational transition): NonActive_TP53 => Active_TP53
   catalyst: Active_BLM
44. Regulation_of_NuA4_on_ATM_using_Acetylation: NonActive_ATM => Active_ATM
   catalyst: Active_NuA4/Tip60 HAT complex
45. Regulation_of_CK2_on_XRCC4_using_Phosphorylation (phosphorylation): NonActive_XRCC4 => Active_XRCC4
   catalyst: Active_Caseine Kinase 2
46. Regulation_of_CK2_on_XRCC1_using_Phosphorylation (phosphorylation): NonActive_XRCC1 => Active_XRCC1
   catalyst: Active_Caseine Kinase 2
47. Regulation_of_MRN_on_Damage processing_using_Other: Damage processing => Damage processing
   catalyst: Active_MRE11-RAD50-NBS1
48. Regulation_of_911-complex_on_TOPBP1_using_Physical Interaction (conformational transition): NonActive_TOPBP1 => Active_TOPBP1
   catalyst: Active_911
49. Regulation_of_TOPBP1_on_ATR_using_Physical Interaction (conformational transition): NonActive_ATR => Active_ATR
   catalyst: Active_TOPBP1
50. Regulation_of_PARP1_on_ATM_using_Phosphorylation (phosphorylation): NonActive_ATM => Active_ATM
   catalyst: Active_PARP1
51. Regulation_of_PARP1_on_MRE11A_using_Physical Interaction (conformational transition): NonActive_MRE11A => Active_MRE11A
   catalyst: Active_PARP1
52. Regulation_of_DSB_on_PARP1_using_Physical Interaction (conformational transition): NonActive_PARP1 => Active_PARP1
   catalyst: Double Strand Break
53. Regulation_of_CK2_on_HP1-BETA-H3K9me_using_Phosphorylation (phosphorylation): NonActive_HP1-BETA (CBX1)-H3K9me => Active_HP1-BETA (CBX1)-H3K9me
   inhibitor: Active_Caseine Kinase 2
54. Regulation_of_ATR_on_FANCD2_using_Phosphorylation (phosphorylation): NonActive_FANCD2 => Active_FANCD2
   modifier: Active_ATR
55. Regulation_of_DNA-PK_on_DCLRE1C_using_Phosphorylation (phosphorylation): NonActive_DCLRE1C => Active_DCLRE1C
   catalyst: Active_DNA-PK
56. Regulation_of_ABL1_on_DNA-PK_using_Phosphorylation (phosphorylation): NonActive_DNA-PK => Active_DNA-PK
   inhibitor: Active_ABL1
57. Regulation_of_ATM_on_ABL1_using_Phosphorylation (phosphorylation): NonActive_ABL1 => Active_ABL1
   catalyst: Active_ATM
58. Regulation_of_ATM_on_H2AFX_using_Phosphorylation (phosphorylation): NonActive_H2AFX => Active_H2AFX
   catalyst: Active_ATM
59. Regulation_of_H2AFX_on_MDC1_using_Physical Interaction (conformational transition): NonActive_MDC1 => Active_MDC1
   catalyst: Active_H2AFX
60. Regulation_of_ATR_on_RAD17_using_Phosphorylation (phosphorylation): NonActive_RAD17 => Active_RAD17
   catalyst: Active_ATR
61. Regulation_of_PCNA_on_DNMT1_using_Physical Interaction (conformational transition): NonActive_DNMT1 => Active_DNMT1
   catalyst: Active_PCNA
62. Regulation_of_SHFM1_on_BRCA2_using_Physical Interaction (conformational transition): NonActive_BRCA2 => Active_BRCA2
   catalyst: Active_SHFM1
63. Regulation_of_CK2_on_MDC1_using_Phosphorylation (phosphorylation): NonActive_MDC1 => Active_MDC1
   catalyst: Active_Caseine Kinase 2
64. Regulation_of_AURKA_on_BRCA1_using_Phosphorylation (phosphorylation): NonActive_BRCA1 => Active_BRCA1
   catalyst: Active_AURKA
65. Regulation_of_CHEK1_on_RAD51_using_Phosphorylation (phosphorylation): NonActive_RAD51 => Active_RAD51
   catalyst: Active_CHEK1
66. Regulation_of_ATM_on_E2F1_using_Phosphorylation (phosphorylation): NonActive_E2F1 => Active_E2F1
   catalyst: Active_ATM
67. Regulation_of_USP1_on_FANCI_using_Deubiqitination: NonActive_FANCI => Active_FANCI
   inhibitor: Active_USP1

This is Response to DSB (SPIKE map).

Organism: Homo sapiens

DNA double-strand breaks (DSBs) arise in cells from and exogenous and endogenous attacks on the DNA backbone. Ionizing radiation (IR)] is the main exogenous cause of DSB. Proper repair of DSBs is critical and essential for maintaining genomic integrity and stability. Eukaryotic organisms have evolved multi-potent and efficient mechanisms to repair DSBs that are divided primarily into two types of pathways: nonhomologous end joining (NHEJ) and homologous recombination (HR). The DSB repair pathways appear to compete for DSBs, but the balance between them might depend on the cell types and during different cell cycle phases of a single cell type. The selection and regulation of the DSB repair pathway involved the regulated expression and phosphorylation of repair proteins, and the availability of homologous repair templates. In order to enable a better accessibility of the repair factors to the damaged DNA, the surrounding chromatin is modified. The histone modifications includes specific phosphorylations, acetylations, ubiquitinations, and methylations, (and the reversed of these modifications), and exchange of specific histone variants, during and following the complementation of the repair process. While most DSB repair proteins appear to function exclusively in NHEJ or HR, a number of proteins influence both pathways, including the MRN ( MRE11-RAD50-NBS1) complex, BRCA1, histone H2AX, PARP-1, RAD18, DNA-dependent protein kinase catalytic subunit (DNA-PKcs), and ATM.. DNA-PKcs plays a role in mammalian NHEJ, but it also influences HR through a complex regulatory network that may involve crosstalk with ATM, and the regulation of at least 12 proteins involved in HR that are phosphorylated by DNA-PKcs and/or ATM. (part 1 of 3)